Organism: Mus musculus

Ligands in cell-cell communication lists:
Il31 (Interleukin-31): listed by OmniPath ligrecextra; stimulation; PMID 15184896, 16286453, 23331499, 15194700
Osm (Oncostatin-M): listed by OmniPath ligrecextra; stimulation; PMID 10997905, 8999038, 10854424, 16286453, 23331499

Receptor: G3X8V6